Ligand: NRXN3
Organism: Homo sapiens
Protein name: Neurexin-3

Receptors in cell-cell communication lists:
NLGN3 (Neuroligin-3): listed by Baccin 2019 (via LIANA), CellChatDB (via LIANA), CellChatDB v2, Cellinker (via LIANA), LIANA consensus, NeuronChatDB, NicheNet v2, OmniPath ligrecextra; NRXN signalling; cell-cell contact; KEGG: hsa04514; Synaptic adhesion molecule; PMID 8576240
NLGN2 (Neuroligin-2): listed by Baccin 2019 (via LIANA), CellChatDB (via LIANA), CellChatDB v2, LIANA consensus, NeuronChatDB, NicheNet v2, OmniPath ligrecextra; most lists have ligand and receptor the other way round; NRXN signalling; cell-cell contact; KEGG: hsa04514; Synaptic adhesion molecule; PMID 22626547, 22626546
NLGN1 (Neuroligin-1): listed by Baccin 2019 (via LIANA), CellChatDB (via LIANA), CellChatDB v2, LIANA consensus, NeuronChatDB, OmniPath ligrecextra; most lists have ligand and receptor the other way round; NRXN signalling; cell-cell contact; KEGG: hsa04514; Synaptic adhesion molecule
ADGRL1 (Adhesion G protein-coupled receptor L1): listed by CellChatDB v2, CellPhoneDB v5, ICELLNET v2, OmniPath ligrecextra; ADGRL signalling; cell-cell contact; Signaling by Neurexin; receptor-receptor; Adhesion GPCR; PMID 25728924, 34022279, 27091502, 35907405, 28968187, 22262843
NLGN4Y (Neuroligin-4, Y-linked): listed by NeuronChatDB, NicheNet v1, NicheNet v2; Synaptic adhesion molecule
CLSTN3 (Calsyntenin-3): listed by CellChatDB v2, ConnectomeDB2025; NRXN signalling; cell-cell contact; inferred from the human pair; PMID 32434929
DAG1 (Dystroglycan 1): listed by ConnectomeDB2025, NicheNet v2; inferred from the human pair; PMID 11470830
FGFRL1 (Fibroblast growth factor receptor-like 1): listed by Cellinker (via LIANA), NicheNet v2
LRRTM2 (Leucine-rich repeat transmembrane neuronal protein 2): listed by CellChatDB v2, ConnectomeDB2025; NRXN signalling; cell-cell contact; inferred from the human pair; PMID 20519524, 20064387, 20064388
CLSTN1 (Calsyntenin-1): listed by CellChatDB v2; NRXN signalling; cell-cell contact; PMID 32434929
CLSTN2 (Calsyntenin-2): listed by CellChatDB v2; NRXN signalling; cell-cell contact; PMID 32434929
FGFR4 (Fibroblast growth factor receptor 4): listed by NicheNet v2
LRRTM1 (Leucine-rich repeat transmembrane neuronal protein 1): listed by CellChatDB v2; NRXN signalling; cell-cell contact; PMID 20519524, 20064387, 20064388
LRRTM3 (Leucine-rich repeat transmembrane neuronal protein 3): listed by CellChatDB v2; NRXN signalling; cell-cell contact; PMID 20519524, 20064387, 20064388
LRRTM4 (Leucine-rich repeat transmembrane neuronal protein 4): listed by CellChatDB v2; NRXN signalling; cell-cell contact; PMID 20519524, 20064387, 20064388
NLGN4X (Neuroligin-4, X-linked): listed by NeuronChatDB; Synaptic adhesion molecule
TNFRSF11B (Tumor necrosis factor receptor superfamily member 11B): listed by NicheNet v2